A KEGG ortholog group

Functional classification:
- KEGG Orthology (KO) > Brite Hierarchies > Protein families: genetic information processing > Membrane trafficking
- Membrane trafficking > Autophagy > Other autophagy associated proteins > RNautophagy/DNautophagy

Name of this ortholog: SID1 transmembrane family member 2
KEGG ortholog K26112
Symbol: SIDT2

Genes in model organisms:
- Homo sapiens (human): SIDT2
- Mus musculus (house mouse): Sidt2
- Rattus norvegicus (rat): Sidt2
- Danio rerio (zebrafish): sidt2

Cross-references:
- GO: 0035650 0035612 0051033
- TC: 1.A.79.1.3

References:
- Aizawa S et al. Lysosomal putative RNA transporter SIDT2 mediates direct uptake of RNA by lysosomes. Autophagy 12:565-78 (2016) PMID:27046251
